DNA damage-induced molecular responses for DNA repair
The Actin Depolymerizing Factor (ADF)/Cofilin Signaling Pathway and DNA Damage Responses in Cancer. Chun-Yuan Chang, et al. Int J Mol Sci. 2015 Feb;16(2):4095-4120. PMC4346946, F3

DNA damage-induced molecular responses for DNA repair. In response to ionizing radiation, DNA double strand breaks (DSB) and chromatin relaxation surrounding DSB sites will occur. The MRN complex can sense and bind to DSB sites and quickly recruit ATM kinase for autophosphorylation and paraphosphorylation to various molecules, including NBS1 and Rad50 in the MRN complex. In addition, chromatin relaxation will activate PARP1 to execute PARylation on chromatin associated molecules and ATM kinase. Activated ATM needs to be maintained by acetylation via HAT Tip60, which is negatively regulated by the ATF2-Cul3 protein degradation pathway. Although c-Abl kinase can activate Tip60 at the DSB site, how DSB interacts with c-Abl is unclear. Additionally, whether MRN complex will regulate Tip60 to sustain ATM activity is unknown. ATM also regulates ATF2 activity, and it is likely to be an autoregulatory mechanism of ATM activity. Activated ATM can phosphorylate SMC1, NBS1, BRCA1, MDC1, 53BP1, and H2AX to localize DSB sites for further DSB repair mechanisms, including HRR and NHEJ.

Possible Homo sapiens genes, matched automatically to the figure's text: ATF2, CUL3, ATM, BRCA1, MDC1, H2AX
